# JARID2 (jumonji and AT-rich interaction domain containing 2)

Organism: Homo sapiens
Source: OmniPath curated transcription factor targets

Targets, with the resources that list them (4):
- MYH6 (myosin heavy chain 6): CollecTRI, ExTRI, GEREDB, TRRUST; PMID 15737621, 18805276
- MYL7 (myosin light chain 7): CollecTRI, GEREDB, TRRUST; PMID 18805276
- MYOG (myogenin): CollecTRI, SIGNOR; PMID 23435416
- NPPA (natriuretic peptide A): CollecTRI, ExTRI, SIGNOR, TRRUST; PMID 15542826, 18805276
